Proposed metabolic pathway of ryegrass related to OP values after exposed to Cu and Pb-contaminated soils
Can oxidative potential be a plant risk indicator for heavy metals contaminated soil? Analysis of ryegrass (Lolium perenne L.) metabolome based on machine learning. Chunmei Ran, et al. Eco Environ Health. 2025 Jun;4(2). PMC12002993, F5

Schematic diagram of the proposed metabolic pathway of ryegrass related to OP values after exposed to Cu and Pb-contaminated soils. Red indicates the top 20 important metabolites related to OP values identified based on the random forest model
